Category: Osteopetrosis
Organism: Homo sapiens
Source: DisGeNet, disease

Members (3):
1. CLCN7, FERMT3, TNFSF11